RHOD (ras homolog gene family, member D)
Signalling relations curated in SPIKE. Organism: Homo sapiens.

- Member of: Rho GTPases (family)